MNXR200180: reaction in the MetaNetX namespace

Reaction: CO2 + 3-oxopentanoyl-[TcsA polyketide synthase] + TcsB polyketide synthase = malonyl-[TcsA polyketide synthase] + propanoyl-[TcsB polyketide synthase] + H(+)
Mass and charge balanced.
Compounds:
- CO2 (MNXM13; chebi:16526), CO2, charge 0, SMILES O=C=O
- 3-oxopentanoyl-[TcsA polyketide synthase] (MNXM1562635; metacycM:3-oxo-pentanoyl-TcsA-PKS), C19H31N3O10PS*2, charge -1, SMILES [*]N[C@@H](COP(=O)([O-])OCC(C)(C)[C@@H](O)C(=O)NCCC(=O)NCCSC(=O)CC(=O)CC)C([*])=O
- TcsB polyketide synthase (MNXM1563141; metacycM:TcsB-PKS), C14H25N3O8PS*2, charge -1, SMILES [*]N[C@@H](COP(=O)([O-])OCC(C)(C)[C@@H](O)C(=O)NCCC(=O)NCCS)C([*])=O
- malonyl-[TcsA polyketide synthase] (MNXM1562974; metacycM:Malonyl-TcsA-PKS), C17H26N3O11PS*2, charge -2, SMILES [*]N[C@@H](COP(=O)([O-])OCC(C)(C)[C@@H](O)C(=O)NCCC(=O)NCCSC(=O)CC(=O)[O-])C([*])=O
- propanoyl-[TcsB polyketide synthase] (MNXM1563067; metacycM:Propanoyl-TscB-PKS), C17H29N3O9PS*2, charge -1, SMILES [*]N[C@@H](COP(=O)([O-])OCC(C)(C)[C@@H](O)C(=O)NCCC(=O)NCCSC(=O)CC)C([*])=O
- H(+) (MNXM1; mnx:PROTON), H, charge 1, SMILES [H+]

The same reaction in each source database:
- MetaCyc RXN-23641: propanoyl-[TcsB polyketide synthase] + malonyl-[TcsA polyketide synthase] + H+ => 3-oxopentanoyl-[TcsA polyketide synthase] + TcsB polyketide synthase + CO2
